Organism: Homo sapiens

Regulation collected from pathway and interaction resources:
AR (Androgen receptor) regulates transcription of [this gene product] [HTRIdb; PMID 20610535]

Intercellular roles and location: intracellular

Target: PIF1
Identifier: Q9H611
Protein name: ATP-dependent DNA helicase PIF1